Regulon: hcaR regulon
Species: Escherichia coli K-12 MG1655
Database: CoryneRegNet 7
Regulator gene: b2537, DNA-binding transcriptional dual regulator HcaR

Activated targets (5):
Operon starting at b2538
  - hcaF (b2539), putative 3-phenylpropionate/cinnamate dioxygenase subunit beta: experimental (RegulonDB)
  - hcaC (b2540), putative 3-phenylpropionate/cinnamate dioxygenase ferredoxin subunit: experimental (RegulonDB)
  - hcaB (b2541), 2,3-dihydroxy-2,3-dihydrophenylpropionate dehydrogenase: experimental (RegulonDB)
  - hcaD (b2542), putative 3-phenylpropionate/cinnamate dioxygenase ferredoxin reductase subunit: experimental (RegulonDB)
  - hcaE (b2538), putative 3-phenylpropionate/cinnamate dioxygenase subunit alpha: site TAGAAATTAACTA, experimental (RegulonDB)

Repressed targets (1):
- hcaR (b2537), DNA-binding transcriptional dual regulator HcaR: site TAGTTAATTTCTA, experimental (RegulonDB)
